biochanin A
Bos taurus, Comparative Toxicogenomics Database, MeSH C004541

Biochanin A results in increased stability of protein:
- ALB (PMID 38266663)
